Reaction class: C1x-C1y:*-O1a:C1y+C2x-C1y+C2x
KEGG reaction class RC00524 (atom-type changes at the reaction centre, the different atoms and the matched atoms)

## Substrate-product pairs
Cholesterol / 7alpha-Hydroxycholesterol
(S)-Limonene / (-)-trans-Isopiperitenol
Dehydroepiandrosterone / 7alpha-Hydroxydehydroepiandrosterone
Pregnenolone / 7alpha-Hydroxypregnenolone
7alpha,27-Dihydroxycholesterol / Cholest-5-ene-3beta,26-diol
Caranine / Lycorine
beta-Amyrin / 11alpha-Hydroxy-beta-amyrin
Cerebrosterol / (24S)-Cholest-5-ene-3beta,7alpha,24-triol
25-Hydroxycholesterol / Cholest-5-ene-3beta,7alpha,25-triol
3beta-Hydroxy-5-cholestenoate / 3beta,7alpha-Dihydroxy-5-cholestenoate
ent-Cassa-12,15-diene / ent-11beta-Hydroxycassa-12,15-diene
Germacrene A acid / 6alpha-Hydroxygermacra-1(10),4,11(13)-trien-12-oate
12-Demethyl-11,12-dehydropaspaline / beta-PC-M6
8beta-Hydroxygermacrene A acid / 6alpha,8beta-Dihydroxygermacra-1(10),4,11(13)-trien-12-oate

## Reactions
Cholesterol + Oxygen + [Reduced NADPH---hemoprotein reductase] <=> 7alpha-Hydroxycholesterol + [Oxidized NADPH---hemoprotein reductase] + H2O (R01463)
(S)-Limonene + [Reduced NADPH---hemoprotein reductase] + Oxygen <=> (-)-trans-Isopiperitenol + [Oxidized NADPH---hemoprotein reductase] + H2O (R02469)
Cerebrosterol + [Reduced NADPH---hemoprotein reductase] + Oxygen <=> (24S)-Cholest-5-ene-3beta,7alpha,24-triol + [Oxidized NADPH---hemoprotein reductase] + H2O (R07208)
25-Hydroxycholesterol + [Reduced NADPH---hemoprotein reductase] + Oxygen <=> Cholest-5-ene-3beta,7alpha,25-triol + [Oxidized NADPH---hemoprotein reductase] + H2O (R07209)
Cholest-5-ene-3beta,26-diol + [Reduced NADPH---hemoprotein reductase] + Oxygen <=> 7alpha,27-Dihydroxycholesterol + [Oxidized NADPH---hemoprotein reductase] + H2O (R07372)
3beta-Hydroxy-5-cholestenoate + Oxygen + NADPH + H+ <=> 3beta,7alpha-Dihydroxy-5-cholestenoate + NADP+ + H2O (R08727)
Pregnenolone + NADPH + H+ + Oxygen <=> 7alpha-Hydroxypregnenolone + NADP+ + H2O (R08943)
Dehydroepiandrosterone + Oxygen + [Reduced NADPH---hemoprotein reductase] <=> 7alpha-Hydroxydehydroepiandrosterone + [Oxidized NADPH---hemoprotein reductase] + H2O (R08961)
beta-Amyrin + [Reduced NADPH---hemoprotein reductase] + Oxygen <=> 11alpha-Hydroxy-beta-amyrin + H2O + [Oxidized NADPH---hemoprotein reductase] (R09815)
ent-Cassa-12,15-diene + Oxygen + [Reduced NADPH---hemoprotein reductase] <=> ent-11beta-Hydroxycassa-12,15-diene + [Oxidized NADPH---hemoprotein reductase] + H2O (R09866)
12-Demethyl-11,12-dehydropaspaline + Oxygen + NADPH + H+ <=> beta-PC-M6 + NADP+ + H2O (R10357)
Caranine <=> Lycorine (R11753)
Germacrene A acid + [Reduced NADPH---hemoprotein reductase] + Oxygen <=> 6alpha-Hydroxygermacra-1(10),4,11(13)-trien-12-oate + [Oxidized NADPH---hemoprotein reductase] + H2O (R12131)
8beta-Hydroxygermacrene A acid + [Reduced NADPH---hemoprotein reductase] + Oxygen <=> 6alpha,8beta-Dihydroxygermacra-1(10),4,11(13)-trien-12-oate + [Oxidized NADPH---hemoprotein reductase] + H2O (R12267)

## Pathways
Primary bile acid biosynthesis (rn00120)
Steroid hormone biosynthesis (rn00140)
Indole diterpene alkaloid biosynthesis (rn00403)
Monoterpenoid biosynthesis (rn00902)
Diterpenoid biosynthesis (rn00904)
Isoquinoline alkaloid biosynthesis (rn00950)
Metabolic pathways (rn01100)
Biosynthesis of secondary metabolites (rn01110)

## Orthologs
cholesterol 7alpha-monooxygenase [EC:1.14.14.23] (K00489)
25/26-hydroxycholesterol 7alpha-hydroxylase [EC:1.14.14.29] (K07430)
24-hydroxycholesterol 7alpha-hydroxylase [EC:1.14.14.26] (K07439)
(S)-limonene 3-monooxygenase [EC:1.14.14.99] (K15089)
ent-cassa-12,15-diene 11-hydroxylase / oryzalexin D synthase [EC:1.14.14.112 1.14.14.123] (K16084)
beta-amyrin 11-oxidase [EC:1.14.14.152] (K17875)
cytochrome P450 monooxygenase [EC:1.14.13.-] (K18388)
